# hyaluronan binding protein 2
KEGG ortholog K08648
Symbol: HABP2
EC: 3.4.21.-

Diseases
  Thyroid cancer (H00032)

Functional classification
  KEGG Orthology (KO) > Brite Hierarchies > Protein families: metabolism > Peptidases and inhibitors
  KEGG Orthology (KO) > Brite Hierarchies > Protein families: signaling and cellular processes > Glycosaminoglycan binding proteins
  Peptidases and inhibitors > Serine peptidases > Family S1: chymotrypsin family
  Glycosaminoglycan binding proteins > Hyaluronan > Extracellular matrix or blood plasma proteins

Genes in model organisms
  Homo sapiens (human): HABP2
  Mus musculus (house mouse): Habp2
  Rattus norvegicus (rat): Habp2
  Danio rerio (zebrafish): 141377165, habp2

References
  Choi-Miura NH et al. Identification of the substrates for plasma hyaluronan binding protein. Biol Pharm Bull 24:140-3 (2001) doi:10.1248/bpb.24.140
